Relevant biological network containing the DPTs and their associated genes () was constructed using Cytoscape version 3.8.0
Autophagic Network Analysis of the Dual Effect of Sevoflurane on Neurons Associated with GABARAPL1 and 2. Guolin Lu, et al. Biomed Res Int. 2020;2020:1587214. PMC7335402, F3

A relevant biological network containing the DPTs and their associated genes () was constructed using Cytoscape version 3.8.0. The major associated-genes, namely, GABARAP, NSF, DNM1, GABARAPL2, UBQLN1, TRAK2, GABARAPL1, GLRA2, CLCN2, GLRB, GPHN, GLRA3, and CLIC2, were shown to heavily interact with DPTs (). As shown in , 13 genes, namely, NSF (24 PPIs), CAMK2G (9 PPIs), ATP2B1 (3 PPIs), ATP2B2 (10 PPIs), GRIA2 (29 PPIs), BDNF (12 PPIs), ATP2B4 (6 PPIs), GPHN (26 PPIs), GABARAPL1 (20 PPIs), TRAK2 (15 PPIs), CREB1 (8 PPIs), STIM1 (5PPIs), and GABARAPL2 (19 PPIs), were involved in the GABAergic synapse, cAMP signaling pathways, and calcium signaling pathway. These 13 candidate genes were searched in GeneCards one by one. Further analysis revealed that GABARAPL1 and 2 were involved in the autophagy pathway. Autophagy is believed to protect against neurodegeneration []. Besides, GABARAPL1 and 2 were identified to be the major targets of sevoflurane-associated DPTs in the subnetwork shown in . Thus, GABARAPL1 and 2 were selected for further investigation ().

Automatic matches of the figure's words to Homo sapiens gene names (unchecked): ATG101, ATG13, ATG5, ATG12, ATG10
